Compound: Pregnan-21-ol
KEGG compound C00892
Also called: 5-beta-Pregnan-21-ol

[Properties]
* Formula: C21H36O
* Exact mass: 304.2766
* Mol weight: 304.5099

[Reactions]
* Pregnan-21-ol + NAD+ <=> Pregnan-21-al + NADH + H+ (R03043, EC 1.1.1.150)
* Pregnan-21-al + NADPH + H+ <=> Pregnan-21-ol + NADP+ (R03044, EC 1.1.1.151)

[Classification]
* Lipids > ST  Sterol lipids > ST02 Steroids > ST0203 C21 steroids (gluco/mineralocorticoids, progestogins) and derivatives

[Cross-references]
* PubChem: 4148
* ChEBI: 15938
* LIPIDMAPS: LMST02030174
* NIKKAJI: J2.730.992E
